# Stk38 (serine/threonine kinase 38)

Organism: Mus musculus
Source: PhosphoSitePlus kinase-substrate dataset
Notation: residue and position, then seven residues on each side, with modifiable residues in lower case

Substrates (6):
- Aak1 (AP2 associated kinase 1): S635 AGHRRILsDVtHsAV (in vitro)
- Panx2 (pannexin 2): S514 KKHTRHFsLDVHPYI (in vitro)
- Rab11fip5 (RAB11 family interacting protein 5 (class I)): S307 LTHKRtysDEAsQLR (in vitro)
- Rab3ip (RAB3A interacting protein): S240 RGHTRNKsTSsAMGG in Sec2p (in vitro)
- Stk38 (serine/threonine kinase 38): S281 NRRQLAFsTVGTPDy in Pkinase (in vivo)
- Yap1 (yes-associated protein 1): S382 TyHSRDEstDsGLSM (in vivo); S112 PQHVRAHssPAsLQL (in vivo)
